Pathway figure: Five significant subnetworks of the N-group, associated with (A) glutathione metabolism (B) leucine and isoleucine metabolism (C) pancreatic cancer (D) calcium signaling pathway and (E) the mitogen-activated protein kinase pathway
Paper: Screening for genes and subnetworks associated with pancreatic cancer based on the gene expression profile. JIN LONG, et al. Mol Med Rep. 2016 May;13(5):3779-3786. PMC4838159, F1
Text mining of the figure suggests these Homo sapiens genes: GSTM2, HADHA, GSTP1, NFKB1, VEGFA, TXNDC12, HSD17B10, MGST2, HADH, STAT3, MGST1, PGF, AACS, GPX3, RAC1, ARHGEF6, GSTO1, HMGCL, ECHS1, GSTA4, HSPA5, MAPK6, PPP3CB, CALM2, CRK, DUSP1, PPP3CA, CALM1, RPS6KA3, DUSP6, CALM3

Caption: Five significant subnetworks of the N-group, associated with (A) glutathione metabolism (B) leucine and isoleucine metabolism (C) pancreatic cancer (D) calcium signaling pathway and (E) the mitogen-activated protein kinase pathway. Red nodes indicate upregulated genes and blue nodes downregulated genes.
